MNXR204197: reaction in the MetaNetX namespace

Reaction: cyclosporin A metabolite M8 (MNXM746084) [side 1] = cyclosporin A metabolite M8 (MNXM746084) [side 2]
Mass and charge balanced. Transport between compartments.
Compounds:
- cyclosporin A metabolite M8 (MNXM746084; chebi:140158), C62H111N11O14, charge 0, SMILES CC[C@@H]1NC(=O)[C@H]([C@H](O)[C@H](C)C/C=C/CO)N(C)C(=O)[C@H](C(C)C)N(C)C(=O)[C@H](CC(C)C)N(C)C(=O)[C@H](CC(C)(C)O)N(C)C(=O)[C@@H](C)NC(=O)[C@H](C)NC(=O)[C@H](CC(C)C)N(C)C(=O)[C@H](C(C)C)NC(=O)[C@H](CC(C)C)N(C)C(=O)CN(C)C1=O

The same reaction in each source database:
- VMH AM19CSitr: AM19 (cyclosporine) [endoplasmic reticulum] => AM19 (cyclosporine) [cytosol]
- VMH Am19CStev: AM19 (cyclosporine) [cytosol] => AM19 (cyclosporine) [extracellular]
